(-)-Sophorol (cpd14945) in ModelSEED biochemistry

formula C16H12O6, charge 0, mass 300.0; SMILES O=C1c2ccc(O)cc2OC[C@H]1c1cc2c(cc1O)OCO2; InChIKey FAPWSAQOVOBPCP-NSHDSACASA-N

Synonyms: (3R)-sophorol

KEGG C16228; MetaCyc CPD-3630

Formed in:
- NADPH + H+ + DMI => NADP + (-)-Sophorol (rxn07565, EC 1.3.1.45)
- NADP + (3R)-3-(6-hydroxy-2H-1,3-benzodioxol-5-yl)-3,4-dihydro-2H-1-benzopyran-4,7-diol <=> NADPH + H+ + (-)-Sophorol (rxn46741)
Consumed in:
- NADPH + H+ + (-)-Sophorol => H2O + NADP + (-)-Maackiain (rxn07566, EC 1.1.1.246)
- NADP + (-)-Sophorol <=> NADPH + 2 H+ + 2',7-Dihydroxy-4',5'-methylenedioxyisoflavone (rxn38373, EC 1.3.1.45)